A biochemical reaction

[Equation]
2 Oxidized ferredoxin + 2-Oxobutanoate + CoA <=> 2 Reduced ferredoxin + Propanoyl-CoA + CO2 + 2 H+

[Compounds]
  CoA (C00010, C21H36N7O16P3S)
  CO2 (C00011, CO2)
  H+ (C00080, H)
  Propanoyl-CoA (C00100, C24H40N7O17P3S)
  2-Oxobutanoate (C00109, C4H6O3)
  Reduced ferredoxin (C00138)
  Oxidized ferredoxin (C00139)

[Substrate-product pairs]
  CoA / Propanoyl-CoA (RC00004)
  Propanoyl-CoA / 2-Oxobutanoate (RC02833)

[Pathways]
  Propanoate metabolism (map00640)
  Metabolic pathways (map01100)
  2-Oxocarboxylic acid metabolism (map01210)

Name of this reaction: 2-oxobutanoate:ferredoxin 2-oxidoreductase (CoA-propanoylating)
KEGG reaction R01199

[Enzymes]
  pyruvate synthase (ferredoxin) (EC 1.2.7.1)

[Orthologs]
  pyruvate ferredoxin oxidoreductase alpha subunit (porA, K00169)
  pyruvate ferredoxin oxidoreductase beta subunit (porB, K00170)
  pyruvate ferredoxin oxidoreductase delta subunit (porD, K00171)
  pyruvate ferredoxin oxidoreductase gamma subunit (porC, porG, K00172)
  2-oxoisovalerate/pyruvate ferredoxin oxidoreductase gamma subunit (vorG, porG, K00189)

[Cross-references]
  RHEA: 32138
